Reaction: S-adenosyl-L-homocysteine (MNXM1102167) + H(+) (MNXM1) + (S)-6-O-methylnorlaudanosoline (MNXM2340) = (S)-S-adenosyl-L-methionine (MNXM1363766) + norlaudanosoline (MNXM1364804)
Mass and charge balanced.
Compounds:
- S-adenosyl-L-homocysteine (MNXM1102167; chebi:57856), C14H20N6O5S, charge 0, SMILES NC1=NC=NC2=C1N=CN2[C@@H]1O[C@H](CSCC[C@H]([NH3+])C(=O)[O-])[C@@H](O)[C@H]1O
- H(+) (MNXM1; mnx:PROTON), H, charge 1, SMILES [H+]
- (S)-6-O-methylnorlaudanosoline (MNXM2340; chebi:27460), C17H19NO4, charge 0, SMILES COC1=C(O)C=C2C(=C1)CCN[C@H]2CC1=CC(O)=C(O)C=C1
- (S)-S-adenosyl-L-methionine (MNXM1363766; chebi:142094), C15H23N6O5S, charge 1, SMILES C[S@@+](CC[C@H]([NH3+])C(=O)[O-])C[C@H]1O[C@@H](N2C=NC3=C2N=CN=C3N)[C@H](O)[C@@H]1O
- norlaudanosoline (MNXM1364804; chebi:28770), C16H17NO4, charge 0, SMILES OC1=C(O)C=C(CC2NCCC3=CC(O)=C(O)C=C32)C=C1

The same reaction in each source database:
- SABIO-RK: S-Adenosyl-L-methionine + (R,S)-Norlaudanosoline = S-Adenosyl-L-homocysteine + 6-O-Methylnorlaudanosoline

Names: (RS)-norcoclaurine 6-O-methyltransferase
EC numbers: 2.1.1.128 ((RS)-norcoclaurine 6-O-methyltransferase)
Source identifiers: SABIO-RK 4371
MetaNetX MNXR195787
